Reaction: a reduced two electron carrier (MNXM36) + O2 (MNXM735438) + toluene (MNXM889) = 4-methylphenol (MNXM828) + Acceptor (MNXM8975) + H2O (WATER)
Not balanced or not checked.
Compounds:
- a reduced two electron carrier (MNXM36; metacycM:Donor-H2), H4*, charge 0, SMILES [H][*]([H])([H])[H]
- O2 (MNXM735438; chebi:15379), O2, charge 0, SMILES O=O
- toluene (MNXM889; chebi:17578), C7H8, charge 0, SMILES CC1=CC=CC=C1
- 4-methylphenol (MNXM828; chebi:17847), C7H8O, charge 0, SMILES CC1=CC=C(O)C=C1
- Acceptor (MNXM8975; keggC:C00028)
- H2O (WATER; mnx:WATER), H2O, charge 0, SMILES [H]O[H]

The same reaction in each source database:
- ModelSEED: O2 + Toluol + Donor-H2 = H2O + p-Cresol + Acceptor

Names: TOLUENE-4-MONOOXYGENASE-RXN.c
EC numbers: 1.14.13.-
Source identifiers: ModelSEED rxn27337
MetaNetX MNXR178021
